CDK5
Mesocricetus auratus, iPTMnet

Note: the organism is that of the substrates

Substrates (phosphorylation sites) (1):
- Vim (vimentin): S55 (UniProt); PMID 2019567
